A compound

Properties:
Formula: C30H26O11
Exact mass: 562.1475
Mol weight: 562.52

The compound described above: Gambiriin B2
KEGG compound C17776

Cross-references:
PubChem: 96024095
KNApSAcK: C00030341
NIKKAJI: J2.420.627K
